Relations of Homo sapiens SLC44A1 in HumanCyc, through Pathway Commons
Pathway Commons derived these pairs by rule from the database's reactions. Any PMIDs belong to those reactions, and may not test the pair.

SLC44A1 catalyses a step that follows the step catalysed by ATP1A1; ATP1A2; ATP1A3; ATP1A4; ATP1B1; ATP1B2; ATP1B3; FXYD2; NKAIN1; NKAIN2; NKAIN3; NKAIN4; SLC24A2; SLC24A3; SLC24A4; SLC24A5; SLC4A10; SLC4A8 [PMID 11133997]; SLC8A1; SLC8A2.
SLC44A1 catalyses a step that precedes the step catalysed by ATP1A1; ATP1A2; ATP1A3; ATP1A4; ATP1B1; ATP1B2; ATP1B3; CHAT [PMID 1339386, 10677542, 11068039, 11698453, 14973250, 15715662]; CHDH [PMID 12951056, 14429690, 19357133, 23906661]; CHKA [PMID 10677542, 11068039, 11698453, 14973250, 15715662, 17007874 and 1 more]; CHKB [PMID 10677542, 11068039, 11698453, 14973250, 15715662, 17007874 and 1 more]; CLCN6; FXYD2; NKAIN1; NKAIN2; NKAIN3; NKAIN4; SLC24A2; SLC24A3; SLC24A4; SLC24A5; SLC4A10; SLC4A8 [PMID 11133997]; SLC8A1; SLC8A2.
SLC44A1 controls transport of the chemical chloride; choline [PMID 10677542, 11068039, 11698453, 14973250, 15715662, 19357133]; sodium(1+).